Operon: eamA
Organism: Escherichia coli K-12 MG1655
Source: RegulonDB 14.5
Location: 1620238-1621137, reverse strand
Promoter sequences: the transcription start is the capital letter

Genes in order:
1. eamA (b1533): cysteine/O-acetylserine exporter EamA

Transcription units:
- eamA; repressed by Nac. Strong evidence, PMID 8383113.
